Structure-guided discovery of carboxy-SAM as a novel metabolite modulating tRNA function
Structure-guided discovery of carboxy-SAM as a novel metabolite modulating tRNA function. Jungwook Kim, et al. Nature. 2013 Jun 6;498(7452):123-126. PMC3895326, F1

a, Previously identified biosynthetic pathway for cmo5U at wobble uridines. First, the wobble uridine is converted to ho5U by an unknown mechanism, followed by the action of CmoA and CmoB. b, Mechanism for CmoA-catalyzed Cx-SAM formation from SAM and prephenate. c, Mechanism for CmoB-catalyzed formation of cmo5U from ho5U and Cx-SAM.
